# Protein S100-A11 (gene S100A11, UniProt P31949, HMDBP07985, locus 1q21); also called Calgizzarin, MLN 70, Metastatic lymph node gene 70 protein, Protein S100-C, S100 calcium-binding protein A11

Organism: Homo sapiens
Location: Nucleus; Cytoplasm
General function: Involved in calcium ion binding
Specific function: Facilitates the differentiation and the cornification of keratinocytes
Domains: efhand (PF00036), S_100 (PF01023)

## Associated metabolites
Calcium

## Gene Ontology
Function: ion binding; cation binding; metal ion binding; binding; calcium ion binding

## References
PMID 15489334, PMID 16710414, PMID 19608861, PMID 18669648, PMID 15302935, PMID 16964243, PMID 18083107, PMID 19534553, PMID 1286667, PMID 7490069, PMID 7889529, PMID 18618420